SUPT7L: pathway-derived functional interactions
Reactome functional interaction network. Organism: Homo sapiens.

SUPT7L is functionally linked, without direction, to [same complex, shared input] KAT2A, MAX, MYC, SUPT3H, TAF10, TAF12, TAF9, TRRAP.
SUPT7L is functionally linked, without direction, to [same complex] ATXN7, ATXN7L3, ENY2, SAP130, SGF29, SUPT20H, TADA1, TADA2B, TADA3, TAF5L, TAF6L, USP22.
SUPT7L is functionally linked, without direction, to [same reaction] CREBBP, EP300.